MNXR188561: Octanoyl-CoA transport, diffusion

Reaction: octanoyl-CoA (MNXM1093479) [side 1] = octanoyl-CoA (MNXM1093479) [side 2]
Mass and charge balanced. Transport between compartments.
Compounds:
- octanoyl-CoA (MNXM1093479; chebi:57386), C29H46N7O17P3S, charge -4, SMILES CCCCCCCC(=O)SCCNC(=O)CCNC(=O)[C@H](O)C(C)(C)COP(=O)([O-])OP(=O)([O-])OC[C@H]1O[C@@H](N2C=NC3=C2N=CN=C3N)[C@H](O)[C@@H]1OP(=O)([O-])[O-]

The same reaction in each source database:
- BiGG OCCOAtm (Octanoyl-CoA transport, diffusion): Octanoyl-CoA (n-C8:0CoA) [mitochondrion] = Octanoyl-CoA (n-C8:0CoA) [cytosol]
- BiGG OCCOAtx (Fatty acid intracellular transport): Octanoyl-CoA (n-C8:0CoA) [peroxisome] = Octanoyl-CoA (n-C8:0CoA) [cytosol]
- ModelSEED rxn31604 (R_Intracellular_Octanoyl_CoA_transport_between_cytosol_and_peroxisome; R_Intracellular_Octanoyl_CoA_transport; R_cx_Trasport_C01944): Octanoyl-CoA [inside] = Octanoyl-CoA [outside]
- ModelSEED rxn33209 (R_Intracellular_Octanoyl_CoA_transport; TR_met1008_c_p): Octanoyl-CoA [inside] = Octanoyl-CoA [outside]
- VMH OCCOAtm: Octanoyl-CoA (n-C8:0CoA) [cytosol] => Octanoyl-CoA (n-C8:0CoA) [mitochondrion]
- VMH OCCOAtx: Octanoyl-CoA (n-C8:0CoA) [cytosol] => Octanoyl-CoA (n-C8:0CoA) [peroxisome]
